Pathway figure: NOD1 and NOD2: New Functions Linking Endoplasmic Reticulum Stress and Inflammation
Paper: NOD1 and NOD2: New Functions Linking Endoplasmic Reticulum Stress and Inflammation. Mariana X. Byndloss, et al. DNA Cell Biol. 2016 Jul 1;35(7):311-313. PMC4939383, FIG. 1.
Automatic matches of the figure's words to Homo sapiens gene names (unchecked): ATG16L1, XBP1, TRAF2, NOD2, NOD1

Caption: Sensing of intracellular infection by the IRE1α branch of the endoplasmic reticulum stress response elicits inflammation through a pathway involving TRAF2, NOD1 and NOD2, and RIP2.
